Enzyme: Transferred to 1.14.14.38
EC 1.14.13.118
Class: Oxidoreductases > Acting on paired donors, with incorporation or reduction of molecular oxygen > With NADH or NADPH as one donor, and incorporation of one atom of oxygen into the other donor

[Comment]
- Transferred entry: valine N-monooxygenase. Now EC 1.14.14.38, valine N-monooxygenase

[History]
- EC 1.14.13.118 created 2010, deleted 2017
